# ODAPH
Organism: Homo sapiens
Identifier: Q17RF5
Protein name: Odontogenesis associated phosphoprotein

Regulation collected from pathway and interaction resources:
Binding partners, no direction known: MDFI [HuRI, IntAct; PMID 25416956, 32296183]

Intercellular roles and location: ecm, extracellular, secreted